MNXR147513: amylo-alpha-1,6-glucosidase

Reaction: alpha-D-glucose (MNXM1105027) + 1,4-alpha-D-Glucan (MNXM727753) = Starch (MNXM725910) + H2O (WATER)
Not balanced or not checked.
Compounds:
- alpha-D-glucose (MNXM1105027; chebi:17925), C6H12O6, charge 0, SMILES OC[C@H]1O[C@H](O)[C@H](O)[C@@H](O)[C@@H]1O
- 1,4-alpha-D-Glucan (MNXM727753; keggG:G10495)
- Starch (MNXM725910; keggG:G10545), C6H11O6*, charge 0, SMILES [*]O[C@H]1[C@H](O)[C@@H](O)C(O)O[C@@H]1CO
- H2O (WATER; mnx:WATER), H2O, charge 0, SMILES [H]O[H]
EC numbers: 3.2.1.33 (amylo-alpha-1,6-glucosidase)

The same reaction in each source database:
- KEGG R06158: Starch + H2O <=> 1,4-alpha-D-Glucan + alpha-D-Glucose
